hsa-miR-374a-5p
Rattus norvegicus, miRTarBase

Content: experimentally tested microRNA to target interactions; genes are those of the organism named

Repressed targets with strong evidence (1):
- Cebpb (CCAAT/enhancer binding protein beta): Luciferase reporter assay (site UUUUUUGUAUUA UA A AA A A A- GU); PMID 23468252
